Increase, Hyperplasia (renal tubular cells)
Key event 767, AOP-Wiki

Level of organisation: Cellular
Cell type: kidney tubule cell
Component: process hyperplasia (D006965), object kidney tubule cell (CL:1000507), action increased
Upstream events: Increase, Regenerative cell proliferation (tubular epithelial cells)
Downstream events: Increase, Adenomas/carcinomas (renal tubular)

Part of:
- Alpha2u-microglobulin cytotoxicity leading to renal tubular adenomas and carcinomas (in male rat) (AOP 105, as key event)